RHEA:70047: 2-oxoadipate + L-kynurenine = L-2-aminoadipate + kynurenate + H2O

Left side:
- 2-oxoadipate [2-oxoadipate(2−)]: CHEBI:57499; formula C6H6O5, charge -2; SMILES O=C([O-])CCCC(=O)C(=O)[O-]
- L-kynurenine [L-kynurenine zwitterion]: CHEBI:57959; formula C10H12N2O3, charge 0; SMILES Nc1ccccc1C(=O)C[C@H]([NH3+])C(=O)[O-]
Right side:
- L-2-aminoadipate [L-2-aminoadipate(1−)]: CHEBI:58672; formula C6H10NO4, charge -1; SMILES [NH3+][C@@H](CCCC(=O)[O-])C(=O)[O-]
- kynurenate: CHEBI:58454; formula C10H6NO3, charge -1; SMILES O=C([O-])c1cc(O)c2ccccc2n1
- H2O [water]: CHEBI:15377; formula H2O, charge 0; SMILES O
Reaction SMILES (left to right): O=C([O-])CCCC(=O)C(=O)[O-].NC1=CC=CC=C1C(=O)C[C@H]([NH3+])C(=O)[O-]>>[NH3+][C@@H](CCCC(=O)[O-])C(=O)[O-].O=C([O-])C1=NC2=C(C=CC=C2)C(O)=C1.[H]O[H]
Status: approved, chemically balanced.
Comment: Multi-step reaction: RHEA:70051 and RHEA:42452

Enzymes curated in Swiss-Prot (4 proteins, 4 organisms):
- Rattus norvegicus (Rat): Aadat, Kynurenine/alpha-aminoadipate aminotransferase, mitochondrial (Q64602; physiological direction left-to-right; experimental; PMID:7493966)
- Bos taurus (Bovine): AADAT, Kynurenine/alpha-aminoadipate aminotransferase, mitochondrial (Q5E9N4; physiological direction left-to-right; by similarity)
- Homo sapiens (Human): AADAT, Kynurenine/alpha-aminoadipate aminotransferase, mitochondrial (Q8N5Z0; physiological direction left-to-right; by similarity)
- Mus musculus (Mouse): Aadat, Kynurenine/alpha-aminoadipate aminotransferase, mitochondrial (Q9WVM8; physiological direction left-to-right; by similarity)

Literature: PMID:7493966
